Organism: Homo sapiens
Category: Protein Pathway

Description
Protein synthesis is an essential life process that builds the important large amino acid macromolecules that function as enzymes, antibodies, and cellular structural components. Although synthesis begins with the transcription of DNA into RNA, this pathway depicts the reactions that occur during translation. Transcribed messenger RNA (mRNA), which contains the genetic code to direct protein synthesis, is transported out of the nucleus and becomes bound to ribosomes in the cytoplasm or endoplasmic reticulum. The amino acids required to assemble polypeptide chains are delivered to the ribosomes using transfer RNA (tRNA). Each tRNA molecule has both a binding site for a specific amino acid and a three-nucleotide sequence called the anticodon that forms three complementary base pairs with an mRNA codon. Charging or loading the appropriate amino acid onto its tRNA is carried out by an aminoacyl-tRNA synthetase (aaRS or ARS), also called tRNA-ligase. This enzyme catalyzes the esterification of an amino acid to one of all its compatible tRNAs to form an aminoacyl-tRNA. Each of the twenty amino acids has a corresponding aa-tRNA made by a specific aminoacyl-tRNA synthetase. Ribosomes match the anticodons of the charged tRNA molecules with successive codons of the mRNA. After a match is found, the ribosome transfers the amino acid from the matching tRNA onto the growing peptide chain via a reaction termed peptide condensation, and the tRNAs, no longer carrying amino acids, are released.

Proteins
60S ribosomal protein L10 (RPL10, P27635); 60S ribosomal protein L10a (RPL10A, P62906); 60S ribosomal protein L11 (RPL11, P62913); 60S ribosomal protein L12 (RPL12, P30050); 60S ribosomal protein L13 (RPL13, P26373); 60S ribosomal protein L13a (RPL13A, P40429); 60S ribosomal protein L14 (RPL14, P50914); 60S ribosomal protein L15 (RPL15, P61313); 60S ribosomal protein L17 (RPL17, P18621); 60S ribosomal protein L18 (RPL18, Q07020); 60S ribosomal protein L18a (RPL18A, Q02543); 60S ribosomal protein L19 (RPL19, P84098); 60S ribosomal protein L21 (RPL21, P46778); 60S ribosomal protein L23 (RPL23, P62829); 60S ribosomal protein L23a (RPL23A, P62750); 60S ribosomal protein L24 (RPL24, P83731); 60S ribosomal protein L26 (RPL26, P61254); 60S ribosomal protein L27 (RPL27, P61353); 60S ribosomal protein L27a (RPL27A, P46776); 60S ribosomal protein L28 (RPL28, P46779); 60S ribosomal protein L3 (RPL3, P39023); 60S ribosomal protein L30 (RPL30, P62888); 60S ribosomal protein L31 (RPL31, P62899); 60S ribosomal protein L32 (RPL32, P62910); 60S ribosomal protein L34 (RPL34, P49207); 60S ribosomal protein L35 (RPL35, P42766); 60S ribosomal protein L41 (RPL41, P62945); 60S ribosomal protein L5 (RPL5, P46777); 60S ribosomal protein L6 (RPL6, Q02878); 60S ribosomal protein L35a (RPL35A, P18077); 60S ribosomal protein L36 (RPL36, Q9Y3U8); 60S ribosomal protein L36a (RPL36A, P83881); 60S ribosomal protein L37 (RPL37, P61927); 60S ribosomal protein L37a (RPL37A, P61513); 60S ribosomal protein L38 (RPL38, P63173); 60S ribosomal protein L39 (RPL39, P62891); 60S ribosomal protein L4 (RPL4, P36578); Ubiquitin-60S ribosomal protein L40 (UBA52, P62987); 60S ribosomal protein L7 (RPL7, P18124); 60S ribosomal protein L7a (RPL7A, P62424); 60S ribosomal protein L8 (RPL8, P62917); 60S ribosomal protein L9 (RPL9, P32969); 60S acidic ribosomal protein P0 (RPLP0, P05388); 60S acidic ribosomal protein P1 (RPLP1, P05386); 60S acidic ribosomal protein P2 (RPLP2, P05387); 40S ribosomal protein S13 (RPS13, P62277); 40S ribosomal protein S12 (RPS12, P25398); 40S ribosomal protein S11 (RPS11, P62280); 40S ribosomal protein S10 (RPS10, P46783); 40S ribosomal protein S30 (FAU, P62861); 40S ribosomal protein S16 (RPS16, P62249); 40S ribosomal protein S15a (RPS15A, P62244); 40S ribosomal protein S15 (RPS15, P62841); 40S ribosomal protein S14 (RPS14, P62263); 40S ribosomal protein S23 (RPS23, P62266); 40S ribosomal protein S27 (RPS27, P42677); 40S ribosomal protein S21 (RPS21, P63220); 40S ribosomal protein S20 (RPS20, P60866); 40S ribosomal protein S2 (RPS2, P15880); 40S ribosomal protein S19 (RPS19, P39019); 40S ribosomal protein S18 (RPS18, P62269); 40S ribosomal protein S17 (RPS17, P08708); 40S ribosomal protein S26 (RPS26, P62854); 40S ribosomal protein S25 (RPS25, P62851); 40S ribosomal protein S24 (RPS24, P62847); 40S ribosomal protein S6 (RPS6, P62753); 40S ribosomal protein S5 (RPS5, P46782); Receptor of activated protein C kinase 1 (RACK1, P63244); 40S ribosomal protein S4, X isoform (RPS4X, P62701); 40S ribosomal protein S3a (RPS3A, P61247); 40S ribosomal protein S3 (RPS3, P23396); 40S ribosomal protein S29 (RPS29, P62273); 40S ribosomal protein S28 (RPS28, P62857); 60S ribosomal protein L29 (RPL29, P47914); 60S ribosomal protein L22 (RPL22, P35268); Glycine--tRNA ligase (GARS1, P41250); 40S ribosomal protein S8 (RPS8, P62241); 40S ribosomal protein S7 (RPS7, P62081); 40S ribosomal protein SA (RPSA, P08865); 40S ribosomal protein S9 (RPS9, P46781)

Metabolites
Adenosine monophosphate; Adenosine triphosphate; Glycine; Pyrophosphate

Reactions and transport
1. Glycine + Glycyl-tRNA + Adenosine triphosphate => Adenosine monophosphate + Glycyl-tRNA(Gly) + Pyrophosphate; enzyme: Glycine--tRNA ligase (GARS1); EC 6.1.1.14; in Cytoplasm
2. Glycyl-tRNA(Gly) + Large 60S Ribosomal Subunit (Homo sapiens)_Small 40S Ribosomal Subunit (Homo sapiens)_mRNA (RPL28, RPL23, RPL37A, RPL10, RPLP2, RPL27, RPL30, RPL13, RPL36A, RPL17, RPLP0, RPL11, RPL29, RPL6, RPL23A, RPL12, RPL4, RPL41, RPL8, RPL19, RPL14, RPL35A, RPL10A, RPL13A, RPL38, RPL5, RPL7, RPL15, RPL3, RPLP1, RPL31, RPL34, RPL26, RPL18, RPL37, RPL9, RPL18A, RPL22, RPL36, RPL24, UBA52, RPL35, RPL32, RPL21, RPL7A, RPL27A, RPL39, RACK1, RPS6, RPS8, RPS20, RPS27, FAU, RPS11, RPS23, RPS29, RPS15A, RPS17, RPS26, RPS3, RPS14, RPS12, RPS19, RPSA, RPS24, RPS4X, RPS7, RPS16, RPS28, RPS15, RPS9, RPS10, RPS21, RPS13, RPS3A, RPS18, RPS5, RPS2, RPS25) => Glycyl-tRNA(Gly)_Large 60S Ribosomal Subunit (Homo sapiens)_Small 40S Ribosomal Subunit (Homo sapiens)_mRNA (RPL28, RPL23, RPL37A, RPL10, RPLP2, RPL27, RPL30, RPL13, RPL36A, RPL17, RPLP0, RPL11, RPL29, RPL6, RPL23A, RPL12, RPL4, RPL41, RPL8, RPL19, RPL14, RPL35A, RPL10A, RPL13A, RPL38, RPL5, RPL7, RPL15, RPL3, RPLP1, RPL31, RPL34, RPL26, RPL18, RPL37, RPL9, RPL18A, RPL22, RPL36, RPL24, UBA52, RPL35, RPL32, RPL21, RPL7A, RPL27A, RPL39, RACK1, RPS6, RPS8, RPS20, RPS27, FAU, RPS11, RPS23, RPS29, RPS15A, RPS17, RPS26, RPS3, RPS14, RPS12, RPS19, RPSA, RPS24, RPS4X, RPS7, RPS16, RPS28, RPS15, RPS9, RPS10, RPS21, RPS13, RPS3A, RPS18, RPS5, RPS2, RPS25); in Cytoplasm

Linked pathways
Glycine and Serine Metabolism (SMP0000004) via Glycine

References
PMID 12962325, PMID 8706699, PMID 17544401, PMID 15461802, PMID 14702039, PMID 10591208, PMID 8268230, PMID 11875025, PMID 7772601

Pathway: Protein Synthesis: Glycine (SMP0111870, PW112928)